Synthesis and degradation of ketone bodies
Mus musculus pathway, WikiPathways WP543
This pathway was inferred from Homo sapiens pathway WP311(r21335)] with a 55% conversion rate.
Classified as: ketone bodies metabolic pathway

Ketone bodies are three water-soluble compounds that are produced as by-products when fatty acids are broken down for energy in the liver and kidney. They are used as a source of energy in the heart and brain. In the brain, they are a vital source of energy during fasting.

Source: Wikipedia

Steps of the pathway:
- Fatty acid beta-oxidation leads to Acetyl-CoA (dashed line)
- Sterol biosynthesis <-> 3-Hydroxy-3-methylglutaryl-CoA (dashed line)
- 3-Hydroxy-3-methylglutaryl-CoA leads to Acetoacetate (catalysed by Hmgcl)
- 3-Hydroxy-3-methylglutaryl-CoA leads to Acetyl-CoA (catalysed by Hmgcl)
- Acetoacetate <-> 3-Hydroxy-butyrate (catalysed by Bdh1)
- Acetoacetate <-> Acetoacetyl-CoA (catalysed by Oxct1)
- Acetoacetyl-CoA leads to Acetyl-CoA (catalysed by Acat1)
- Acetoacetyl-CoA leads to 3-Hydroxy-3-methylglutaryl-CoA (also taking part, side not shown in the drawing: Acetyl-CoA; catalysed by Hmgcs2)
- Acetoacetyl-CoA leads to Fatty acid metabolism (dashed line)
- Glycolysis leads to Acetyl-CoA (dashed line)
- Pyruvate metabolism leads to Acetoacetyl-CoA (dashed line)

Gene products (5): Hmgcl, Acat1, Hmgcs2, Oxct1, Bdh1

Small molecules: Acetyl-CoA (CAS 72-89-9), Acetoacetyl-CoA (CAS 1420-36-6), 3-Hydroxy-butyrate (PubChem-compound 441), Acetoacetate (PubChem-compound 6971017), 3-Hydroxy-3-methylglutaryl-CoA (CAS 1553-55-5)

Diagram labels: (HMG-CoA cycle); * pathway-regulated enzymes: HMG-CoA synthase, mt
References:
- Fukao T et al. (2004) Pathways and control of ketone body metabolism: on the fringe of lipid biochemistry. Prostaglandins Leukot Essent Fatty Acids. PMID 14769483